2-Arylethylamines (cpd21859) in ModelSEED biochemistry

formula C2H7NR, charge 1; SMILES *CC[NH3+]

Synonyms: a 2-arylethylamine

MetaCyc 2-Arylethylamines

Consumed in:
- Acetyl-CoA + 2-Arylethylamines <=> CoA + H+ + N-Acetyl-2-Arylethylamines (rxn19179, EC 2.3.1.87)
- Acetyl-CoA + 2-Arylethylamines <=> CoA + H+ (rxn44558, EC 2.3.1.87)